# cg2894 regulon

Organism: Corynebacterium glutamicum ATCC 13032
Source: CoryneRegNet 7

Repressed targets (3):
- cg2895: predicted
Operon starting at cg2893
  - cg2893: site gtaactgtaccgaccattcgttacagttac, experimental, PMID 16166084, 20691702
  - cg2894: experimental, PMID 16166084, 20691702
